AT5G33370, GDSL esterase/lipase (Arabidopsis thaliana)

Lipid-related gene in the LIPID MAPS Proteome Database (LMP010324). Gene ID 833315. UniProt Q8LB81.

Synonyms: F19N2.90; F19N2_90
Alternate names: GDSL esterase/lipase
EC Number: 3.1.1.-
Similarity: Belongs to the 'GDSL' lipolytic enzyme family. {ECO:0000305}.
Subcellular Location: Secreted {ECO:0000305}.
BioCyc pathways: triacylglycerol degradation
GO function: hydrolase activity, acting on ester bonds (IEA)
GO process: lipid catabolic process (IEA)
GO component: extracellular region (IEA)
Domains: Lipase, GDSL